Ortholog: [histone H3]-lysine9 N-methyltransferase (ecotropic virus integration site 1 protein)
KEGG ortholog K04462
Symbol: MECOM, EVI1, PRDM3
EC: 2.1.1.367

Reactions catalysed
Protein lysine + S-Adenosyl-L-methionine <=> Protein N6-methyl-L-lysine + S-Adenosyl-L-homocysteine (R03875)

Pathways
Lysine degradation (map00310)
Metabolic pathways (map01100)
MAPK signaling pathway (map04010)
Pathways in cancer (map05200)
Chronic myeloid leukemia (map05220)

Diseases
Chronic myeloid leukemia (H00004)
Radioulnar synostosis with amegakaryocytic thrombocytopenia (H00867)

Functional classification
KEGG Orthology (KO) > Brite Hierarchies > Protein families: genetic information processing > Transcription factors
KEGG Orthology (KO) > Brite Hierarchies > Protein families: genetic information processing > Chromosome and associated proteins
Enzymes > 2. Transferases > 2.1  Transferring one-carbon groups > 2.1.1  Methyltransferases > 2.1.1.367  [histone H3]-lysine9 N-methyltransferase
Transcription factors > Eukaryotic type > Zinc finger > Cys2His2 PRDM
Chromosome and associated proteins > Eukaryotic type > Histone modification proteins > HMTs (histone methyltransferases) > HKMTs (histone lysine methyltransferases)

Genes in model organisms
Homo sapiens (human): MECOM
Mus musculus (house mouse): Mecom
Drosophila melanogaster (fruit fly): ham
Rattus norvegicus (rat): Mecom
Danio rerio (zebrafish): mecom

Cross-references
GO: 0046974

References
Jolkowska J and Witt M. The EVI-1 gene--its role in pathogenesis of human leukemias. Leuk Res 24:553-8 (2000) doi:10.1016/S0145-2126(00)00031-X
Pinheiro I et al. Prdm3 and Prdm16 are H3K9me1 methyltransferases required for mammalian heterochromatin integrity. Cell 150:948-60 (2012) doi:10.1016/j.cell.2012.06.048
